One subsystem of Curated model of A. baumannii ATCC 19606 (BioModels MODEL2406250008), a genome-scale metabolic model of Acinetobacter baumannii ATCC 19606 = CIP 70.34 = JCM 6841: 3 reactions and 12 genes.

reaction | equation | compartment | EC | gene rule | PMID
L-Tryptophan permease | External L-Tryptophan [extracellular] -> L-Tryptophan [cytoplasm] | several | - | PROKKA_00810 or PROKKA_00411 or PROKKA_01870 or PROKKA_00977 or PROKKA_03477 or PROKKA_03308 or PROKKA_00466 or PROKKA_03663 or PROKKA_03339 | -
L-Tryptophan:proton symporter | External L-Tryptophan [extracellular] + External H+ [extracellular] -> L-Tryptophan [cytoplasm] + H+ [cytoplasm] | several | - | PROKKA_03730 | -
L-Tryptophan ABC transporter | External L-Tryptophan [extracellular] + ATP [cytoplasm] -> L-Tryptophan [cytoplasm] + ADP [cytoplasm] + Orthophosphate [cytoplasm] | several | - | PROKKA_03277 and PROKKA_03274 | -

Genes: PROKKA_00810, PROKKA_00411, PROKKA_01870, PROKKA_00977, PROKKA_03477, PROKKA_03308, PROKKA_00466, PROKKA_03663, PROKKA_03339, PROKKA_03730, PROKKA_03277, PROKKA_03274

Subsystem: TRP transport